Organism: Theileria annulata Ankara
Source: Library of Apicomplexan Metabolic Pathways (LAMP)

Enzymes:
- Glycine dehydrogenase (P-protein); EC Number: 1.4.4.2; Gene id: Missing in annotation
- Dihydrolipoamide dehydrogenase; EC Number: 1.8.1.4; Gene id: TA03445
- Serine hydroxymethyltransferase; EC Number: 2.1.2.1; Gene id: TA20940
- Aminomethyltransferase (T-protein); EC Number: 2.1.2.10; Gene id: TA20635
- H-protein-lipoyllysine (H-protein); EC Number: none; Gene id: TA12055

This is the pathway One carbon enzyme systems Serine hydroxymethyltransferase (SHMT) and Glycine cleavage complex (GCV)

Serine hydroxymethyltransferase (SHMT) is the enzyme which catalyses the conversion of serine to glycine and vice versa. This enzyme provides the capability of de novo glycine biosynthesis. This capability is present in all apicomplexans including Plasmodium Toxoplasma, Cryptosporidium and Theileria species [1]. In addition, it is important to folate metabolism as this glycine biosynthesis also leads to synthesis of 5,10-methylene-tetrahydrofolate, an essential substrate of thymidylate synthase enzyme (catalyses generation of thymidine nucleotides). The characterisation, expression and kinetic studies with P. falciparum SHMT demonstrates that it is a regulatory step of thymidylate cycle and serves a good drug target [2]. Glycine cleavage system is a system of four proteins and they are P-protein, T-protein, L-protein and H-protein. When glycine is in excess, the first three proteins catalyse three enzymatic steps and H-protein acts as an aminomethyl-group carrier. This set of reactions generates carbon dioxide, ammonia and 5,10-methylene-THF utilising glycine and tetrahydrofolate as substrates. In addition, glycine cleavage systsm transfers electrons to NAD+ generating NADH. In plants, glycine cleavage system is coupled to SHMT [3]. P. falciparum has two isoforms of SHMT, one localised primarily to cytosol and other to mitochondrion [4]. Piroplasma species have one isoform of SHMT as in T. gondii. As Plasmodium is auxotrophic to serine [1], it may catalyse serine biosynthesis when glycine is in excess (from haemoglobin digestion) and SHMT may be coupled to glycine cleavage system (MPMP SHMT and GCV pathway). This might also be true for Piroplasma species as they are auxotrophic to serine.
